# Ciclopirox (USP/INN)
KEGG drug D03488
Also called: Loprox (TN); Penlac (TN)

Properties:
Formula: C12H17NO2
Exact mass: 207.1259
Mol weight: 207.2689

Efficacy:
Antifungal

Diseases:
Tinea pedis
Tnea corporis
Seborrheic Dermatitis

Products:
CICLOPIROX (Actavis Pharma), CICLOPIROX (E. Fougera & Co. a division of Fougera Pharmaceuticals), CICLOPIROX (E. Fougera & Co. a division of Fougera Pharmaceuticals), CICLOPIROX (E. Fougera & Co. a division of Fougera Pharmaceuticals), CICLOPIROX (G&W Laboratories), CICLOPIROX (Glenmark Pharmaceuticals), CICLOPIROX (Hi-Tech Pharmacal), CNL8 (Innocutis Holdings LLC), CICLODAN (Medimetriks Pharmaceuticals), CICLOPIROX (NuCare Pharmaceuticals), CICLOPIROX (NuCare Pharmaceuticals), CICLOPIROX (NuCare Pharmaceuticals), CICLOPIROX (Paddock Laboratories), CICLOPIROX (Perrigo New York), CICLOPIROX (Perrigo New York), CICLOPIROX (Preferred Pharmaceuticals), CICLOPIROX (Preferred Pharmaceuticals), CICLOPIROX (Rebel Distributors Corp.), CICLOPIROX (Taro Pharmaceuticals U.S.A.), CICLOPIROX (Taro Pharmaceuticals U.S.A.), CICLOPIROX (Taro Pharmaceuticals), CICLOPIROX (Teligent Pharma), CICLOPIROX (VersaPharm Incorporated)

Classification:
Anatomical Therapeutic Chemical (ATC) classification > D DERMATOLOGICALS > D01 ANTIFUNGALS FOR DERMATOLOGICAL USE > D01A ANTIFUNGALS FOR TOPICAL USE > D01AE Other antifungals for topical use > D01AE14 Ciclopirox
Anatomical Therapeutic Chemical (ATC) classification > G GENITO URINARY SYSTEM AND SEX HORMONES > G01 GYNECOLOGICAL ANTIINFECTIVES AND ANTISEPTICS > G01A ANTIINFECTIVES AND ANTISEPTICS, EXCL. COMBINATIONS WITH CORTICOSTEROIDS > G01AX Other antiinfectives and antiseptics > G01AX12 Ciclopirox
USP drug classification > Dermatological Agents > Topical Anti-infectives > Antifungals, dermatological > Ciclopirox

Comment:
Pyridone derivative
ATC code: D01AE14 G01AX12
Chemical structure group: DG00374
Product (DG00374): D03488<US> D01364<US>

Cross-references:
CAS: 29342-05-0
PubChem: 17397624
ChEBI: 453011
PDB-CCD: B4O[PDBj]
LigandBox: D03488
NIKKAJI: J3.173I
